Possible Homo sapiens genes, matched automatically to the figure's text: CGAS, TBK1, MTOR, IRF3, ULK1, ATG13, BECN1, ATG5, ATG12

Caption: Mechanism of STING-mediated autophagy regulation. Autophagy, a cellular degradation and recycling mechanism, involves steps initiated by the ULK1 complex, nucleation dependent on the PI3K complex, and elongation/sealing mediated by the LC3-PE complex. The autophagosome ultimately fuses with lysosomes for cargo degradation. The STING pathway modulates autophagy through dual mechanisms: activation and inhibition. Activation occurs via cGAS-dependent and -independent pathways, enhancing LC3-II levels and reducing p62, while inhibiting mTOR to induce ERphagy. Conversely, excessive STING activation can impair lysosomal acidification and block autophagic flux. Additionally, STING can suppress autophagy by increasing ULK1 phosphorylation and enhancing mTOR activity. Negative feedback regulation exists where autophagy degrades STING to prevent overactivation of the cGAS-STING pathway. This intricate regulation is crucial for cellular homeostasis and immune responses, particularly in the context of sepsis-associated acute lung injury
Paper: Crosstalk Between Cell Death and the cGAS-STING Pathway in Sepsis-Associated Acute Lung Injury. Xuelin Li, et al. J Inflamm Res. 2025;18(NA). PMC12484108, F5
Pathway figure: STING-mediated autophagy regulation
